YLPM1 (Homo sapiens): relations recorded in PhosphoSitePlus

YLPM1 has its phosphorylation controlled by CDKL5 [PMID 20363803, 23186163, 23312004, 23749302, 24719451, 27251275 and 1 more].